RHEA:51608: (R)-2-hydroxyglutarate--pyruvate transhydrogenase

Enzyme classification: EC 1.1.99.40, (R)-2-hydroxyglutarate--pyruvate transhydrogenase
Equation: (R)-2-hydroxyglutarate + pyruvate = (R)-lactate + 2-oxoglutarate
Left side:
- (R)-2-hydroxyglutarate [(R)-2-hydroxyglutarate(2−)]: CHEBI:15801; formula C5H6O5, charge -2; SMILES O=C([O-])CC[C@@H](O)C(=O)[O-]
- pyruvate: CHEBI:15361; formula C3H3O3, charge -1; SMILES CC(=O)C(=O)[O-]
Right side:
- (R)-lactate: CHEBI:16004; formula C3H5O3, charge -1; SMILES C[C@@H](O)C(=O)[O-]
- 2-oxoglutarate [2-oxoglutarate(2−)]: CHEBI:16810; formula C5H4O5, charge -2; SMILES O=C([O-])CCC(=O)C(=O)[O-]
Reaction SMILES (left to right): O=C([O-])CC[C@@H](O)C(=O)[O-].CC(=O)C(=O)[O-]>>C[C@@H](O)C(=O)[O-].O=C([O-])CCC(=O)C(=O)[O-]
Status: approved, chemically balanced.
Gene Ontology function: GO:0099615 (R)-2-hydroxyglutarate-pyruvate transhydrogenase activity
Cross-references: MetaCyc RXN-18432
Specific form of: (R)-2-hydroxyglutarate + A = 2-oxoglutarate + AH2 (RHEA:38295)

Enzymes curated in Swiss-Prot (2 proteins, 1 organisms):
- Saccharomyces cerevisiae (strain ATCC 204508 / S288c) (Baker's yeast): DLD3, D-2-hydroxyglutarate--pyruvate transhydrogenase DLD3 (P39976; experimental; PMID:26774271); DLD2, D-2-hydroxyglutarate--pyruvate transhydrogenase DLD2 (P46681; experimental; PMID:26774271)

Literature: PMID:26774271
